Ortholog: Straboviridae putative endonuclease SegD
KEGG ortholog K27658
Symbol: segD
EC: 3.1.-.-

## Functional classification
- KEGG Orthology (KO) > Brite Hierarchies > Viral protein families > Viral proteins
- Viral proteins > dsDNA viruses (phages) > Escherichia phage

## References
- Miller ES et al. Bacteriophage T4 genome. Microbiol Mol Biol Rev 67:86-156, table of contents (2003) doi:10.1128/mmbr.67.1.86-156.2003
- Sharma M et al. Identification of a family of bacteriophage T4 genes encoding proteins similar to those present in group I introns of fungi and phage. Proc Natl Acad Sci U S A 89:6658-62 (1992) PMID:1631169
